MNXR177807: trehalose-cis-methoxy-mono-mycolate O-mycolyltransferase

Reaction: alpha,alpha-trehalose (MNXM1364185) + arabinogalactan-cis-methoxy-mycolate (MNXM491559) = a mycobacterial arabinogalactan (MNXM6334) + trehalose-cis-methoxy-mono-mycolate (MNXM7829)
Not balanced or not checked.
EC numbers: 2.3.1.-

The same reaction in each source database:
- ModelSEED rxn26573 (trehalose-cis-methoxy-mono-mycolate O-mycolyltransferase; RXN1G-1634.c): trehalose-cis-methoxy-mono-mycolate + Mycobacterial-Arabinogalactans = TRHL + arabinogalactan-cis-methoxy-mycolate
